Complex: COPI vesicle coat complex, COPG1-COPZ2 variant
Organism: Homo sapiens
Complex Portal accession: CPX-7970
Assembly: Heteroheptamer

Coats vesicles which bud from the Golgi membrane and subsequently transport proteins from the cis end of the Golgi complex back to the rough endoplasmic reticulum (ER), where they were originally synthesized (retrograde transport), and between Golgi compartments. The complex binds to di-lysine motifs and reversibly associates with Golgi non-clathrin-coated vesicles, which further mediate biosynthetic protein transport from the ER, via the Golgi to the trans Golgi network. Cargo containing the sorting motifs KKXX and KXKXX interact with COPI to form carriers. The COPG1-COPZ2 variant is preferentially present in the late Golgi apparatus.

Properties: The alpha solenoids of COPB2 and COPA form an arch over the COPG-COPZ-COPB1-COPD subcomplex, orienting their N-terminal beta propellers such that the K(X)KXX cargo-motif binding sites are optimally positioned against the membrane. The COPA and COPB1 arch is bound to the membrane at each end via an interaction of their respective trunk domains with ARF1 (P84077).

Gene Ontology: COPI vesicle coat (GO:0030126); structural molecule activity (GO:0005198); retrograde vesicle-mediated transport, Golgi to endoplasmic reticulum (GO:0006890); Golgi membrane (GO:0000139)

Components:
- COPE (Coatomer subunit epsilon, UniProt O14579), 1 copy
- COPB2 (Coatomer subunit beta', UniProt P35606), 1 copy
- ARCN1 (Coatomer subunit delta, UniProt P48444), 1 copy
- COPB1 (Coatomer subunit beta, UniProt P53618), 1 copy
- COPA (Coatomer subunit alpha, UniProt P53621), 1 copy
- COPZ2 (Coatomer subunit zeta-2, UniProt Q9P299), 1 copy
- COPG1 (Coatomer subunit gamma-1, UniProt Q9Y678), 1 copy

Reactome: R-HSA-6808853
PDB structures: 6U3V
Evidence: biological system reconstruction evidence based on inference from background scientific knowledge used in manual assertion (ECO:0005547)
References: PMID 17360540, PMID 14729954, PMID 33378371